MNXR156338: 2 methylpropanoic acid exchange

Reaction: 2 methylpropanoic acid [side 1] = 2 methylpropanoic acid [side 2]
Mass and charge balanced. Transport between compartments.
Compounds:
- 2 methylpropanoic acid (MNXM1091720; biggM:2mpa)

The same reaction in each source database:
- BiGG EX_2mpa_e (2 methylpropanoic acid exchange): 2 methylpropanoic acid [model boundary] = 2 methylpropanoic acid [extracellular]
